3',4',5,7-tetrahydroxy-3-methoxyflavone + S-adenosyl-L-methionine = 3,3'-O-dimethylquercetin + S-adenosyl-L-homocysteine + H(+)
Rhea reaction RHEA:74715

Left side:
- 3',4',5,7-tetrahydroxy-3-methoxyflavone [3',4',5-trihydroxy-3-methoxyflavon-7-olate]: CHEBI:57928; formula C16H11O7, charge -1; SMILES COc1c(-c2ccc(O)c(O)c2)oc2cc([O-])cc(O)c2c1=O
- S-adenosyl-L-methionine [S-adenosyl-L-methionine zwitterion]: CHEBI:59789; formula C15H23N6O5S, charge 1; SMILES C[S+](CC[C@H]([NH3+])C(=O)[O-])C[C@H]1O[C@@H](n2cnc3c(N)ncnc32)[C@H](O)[C@@H]1O
Right side:
- 3,3'-O-dimethylquercetin: CHEBI:194063; formula C17H13O7, charge -1; SMILES COc1cc(-c2oc3cc([O-])cc(O)c3c(=O)c2OC)ccc1O
- S-adenosyl-L-homocysteine [S-adenosyl-L-homocysteine zwitterion]: CHEBI:57856; formula C14H20N6O5S, charge 0; SMILES Nc1ncnc2c1ncn2[C@@H]1O[C@H](CSCC[C@H]([NH3+])C(=O)[O-])[C@@H](O)[C@H]1O
- H(+) [hydron]: CHEBI:15378; formula H, charge 1; SMILES [H+]
Reaction SMILES (left to right): COC1=C(C2=CC(O)=C(O)C=C2)OC2=C(C1=O)/C(O)=C\C([O-])=C/2.C[S+](CC[C@H]([NH3+])C(=O)[O-])C[C@H]1O[C@@H](N2C=NC3=C2N=CN=C3N)[C@H](O)[C@@H]1O>>COC1=C(O)C=CC(C2=C(OC)C(=O)C3=C(/C=C([O-])\C=C/3O)O2)=C1.NC1=NC=NC2=C1N=CN2[C@@H]1O[C@H](CSCC[C@H]([NH3+])C(=O)[O-])[C@@H](O)[C@H]1O.[H+]
Status: approved, chemically balanced.
Gene Ontology function: GO:0102445 3-methylquercetin 3'-O-methyltransferase activity
Cross-references: MetaCyc RXN-13930
Specific form of: a 3'-hydroxyflavone + S-adenosyl-L-methionine = a 3'-methoxyflavone + S-adenosyl-L-homocysteine + H(+) (RHEA:55332)

Enzymes curated in Swiss-Prot (1 proteins, 1 organisms):
- Solanum habrochaites (Wild tomato) (Lycopersicon hirsutum): MOMT1, Myricetin 3'/5'-O-methyltransferase 1 (F2YTN4; physiological direction left-to-right; experimental; PMID:21343428)

Literature: PMID:21343428
